MNXR181794: aldehyde dehydrogenase [NAD(P)+]

Reaction: 3-hydroxytetradecanoate + NADPH = 4,9-dimethyldodeca-2,4,6,8,10-pentaenedial + NADP(+) + H2O
Not balanced or not checked.
EC numbers: 1.2.1.5 (aldehyde dehydrogenase [NAD(P)(+)])

The same reaction in each source database:
- ModelSEED rxn36477 (aldehyde dehydrogenase [NAD(P)+]; ALDEHYDE-DEHYDROGENASE-NADORNOP+-RXN.c.metaexp.CPD-12808_CPD-7202_NADP_NADPH; ALDH; aldehyde:NAD(P)+ oxidoreductase): H2O + NADP + 10 H+ + 4,9-dimethyldodeca-2,4,6,8,10-pentaene-1,12-dial = NADPH + 3-hydroxy myristic acid
